Kinetic measurements of one enzymatic reaction
Mycobacterium smegmatis: catalase-peroxidase (EC 1.11.1.21).
  forward direction; rate law Ping Pong; pH 7, 25 °C; Km(2,2'-Azino-bis(3-ethylbenzthiazoline-6-sulfonic acid)) 0.00011 ± 1e-05 M, concentration(t-Butylhydroperoxide) 0.023 M, Vmax/Km(2,2'-Azino-bis(3-ethylbenzthiazoline-6-sulfonic acid)) 2.6e+04 ± 3000 M^-1 s^-1, Vmax 2.7 ± 0.3 s^-1

Reaction: 2,2'-Azino-bis(3-ethylbenzthiazoline-6-sulfonic acid) + t-Butylhydroperoxide <-> H2O + t-Butanol + Oxidized 2,2'-azino-bis(3-ethylbenzthiazoline-6-sulfonic acid) (SABIO-RK)